RHEA:49552: protein deglycase

Enzyme classification: EC 3.5.1.124, protein deglycase
Equation: N(6)-(1-hydroxy-2-oxopropyl)-L-lysyl-[protein] + H2O = lactate + L-lysyl-[protein] + H(+)
Left side:
- N(6)-(1-hydroxy-2-oxopropyl)-L-lysyl-[protein]: GENERIC:12429; reactive part N(6)-(1-hydroxy-2-oxopropyl)-L-lysine residue (CHEBI:131709)
- H2O [water]: CHEBI:15377; formula H2O, charge 0; SMILES O
Right side:
- lactate: CHEBI:24996; formula C3H5O3, charge -1; SMILES CC(O)C(=O)[O-]
- L-lysyl-[protein]: GENERIC:9752; reactive part L-lysine residue (CHEBI:29969)
- H(+) [hydron]: CHEBI:15378; formula H, charge 1; SMILES [H+]
Reaction SMILES (left to right): *N[C@@H](CCCC[NH2+]C(O)C(C)=O)C(*)=O.[H]O[H]>>CC(O)C(=O)[O-].*N[C@@H](CCCC[NH3+])C(*)=O.[H+]
Status: approved, chemically balanced.
Gene Ontology function: GO:0036524 protein deglycase activity
Cross-references: MetaCyc RXN-17632; KEGG R11563

Enzymes curated in Swiss-Prot (56 proteins, 54 organisms):
- Escherichia coli (strain K12): hchA, Protein/nucleic acid deglycase 1 (P31658; experimental; PMID:26102038, PMID:26774339); yhbO, Protein/nucleic acid deglycase 2 (P45470; experimental; PMID:26774339); yajL, Protein/nucleic acid deglycase 3 (Q46948; experimental; PMID:26774339)
- Homo sapiens (Human): PARK7, Parkinson disease protein 7 (Q99497; experimental; PMID:25416785)
- Bos taurus (Bovine): PARK7, Parkinson disease protein 7 homolog (Q5E946; by similarity)
- Chlorocebus aethiops (Green monkey) (Cercopithecus aethiops): PARK7, Parkinson disease protein 7 homolog (Q95LI9; by similarity)
- Danio rerio (Zebrafish) (Brachydanio rerio): park7, Parkinson disease protein 7 homolog (Q5XJ36; by similarity)
- Escherichia coli (strain 55989 / EAEC): hchA, Protein/nucleic acid deglycase HchA (B7L8Y4; by sequence model)
- Escherichia coli (strain ATCC 8739 / DSM 1576 / NBRC 3972 / NCIMB 8545 / WDCM 00012 / Crooks): hchA, Protein/nucleic acid deglycase HchA (B1IZU5; by sequence model)
- Escherichia coli (strain K12 / DH10B): hchA, Protein/nucleic acid deglycase HchA (B1X6B7; by sequence model)
- Escherichia coli (strain K12 / MC4100 / BW2952): hchA, Protein/nucleic acid deglycase HchA (C4ZQN7; by sequence model)
- Escherichia coli (strain SE11): hchA, Protein/nucleic acid deglycase HchA (B6I112; by sequence model)
- Escherichia coli (strain SMS-3-5 / SECEC): hchA, Protein/nucleic acid deglycase HchA (B1LQP2; by sequence model)
- Escherichia coli (strain UTI89 / UPEC): hchA, Protein/nucleic acid deglycase HchA (Q1RAH5; by sequence model)
- Escherichia coli O139:H28 (strain E24377A / ETEC): hchA, Protein/nucleic acid deglycase HchA (A7ZN88; by sequence model)
- Escherichia coli O157:H7: hchA, Protein/nucleic acid deglycase HchA (Q8XB78; by sequence model)
- Escherichia coli O157:H7 (strain EC4115 / EHEC): hchA, Protein/nucleic acid deglycase HchA (B5YSJ3; by sequence model)
- Escherichia coli O17:K52:H18 (strain UMN026 / ExPEC): hchA, Protein/nucleic acid deglycase HchA (B7NBV8; by sequence model)
- Escherichia coli O1:K1 / APEC: hchA, Protein/nucleic acid deglycase HchA (A1ACB2; by sequence model)
- Escherichia coli O45:K1 (strain S88 / ExPEC): hchA, Protein/nucleic acid deglycase HchA (B7MCM0; by sequence model)
- Escherichia coli O6:H1 (strain CFT073 / ATCC 700928 / UPEC): hchA, Protein/nucleic acid deglycase HchA (P59331; by sequence model)
- Escherichia coli O6:K15:H31 (strain 536 / UPEC): hchA, Protein/nucleic acid deglycase HchA (Q0TGM8; by sequence model)
- Escherichia coli O7:K1 (strain IAI39 / ExPEC): hchA, Protein/nucleic acid deglycase HchA (B7NRB5; by sequence model)
- Escherichia coli O8 (strain IAI1): hchA, Protein/nucleic acid deglycase HchA (B7M3A5; by sequence model)
- Escherichia coli O81 (strain ED1a): hchA, Protein/nucleic acid deglycase HchA (B7MWF3; by sequence model)
- Escherichia coli O9:H4 (strain HS): hchA, Protein/nucleic acid deglycase HchA (A8A1G6; by sequence model)
- Gallus gallus (Chicken): PARK7, Protein/nucleic acid deglycase DJ-1 (Q8UW59; by similarity)
- Mesocricetus auratus (Golden hamster): PARK7, Parkinson disease protein 7 homolog (Q7TQ35; by similarity)
- Mus musculus (Mouse): Park7, Parkinson disease protein 7 homolog (Q99LX0; by similarity)
- Pseudomonas aeruginosa (strain ATCC 15692 / DSM 22644 / CIP 104116 / JCM 14847 / LMG 12228 / 1C / PRS 101 / PAO1): hchA, Protein/nucleic acid deglycase HchA (Q9I4K0; by sequence model)
- Pseudomonas aeruginosa (strain LESB58): hchA, Protein/nucleic acid deglycase HchA (B7UX51; by sequence model)
- Pseudomonas aeruginosa (strain UCBPP-PA14): hchA, Protein/nucleic acid deglycase HchA (Q02IV5; by sequence model)
- Pyrococcus abyssi (strain GE5 / Orsay): PYRAB04690, Deglycase PYRAB04690 (Q9V1F8; by similarity)
- Pyrococcus furiosus (strain ATCC 43587 / DSM 3638 / JCM 8422 / Vc1): pfpI, Deglycase PfpI (Q51732; curator inference; PMID:27530919)
- Pyrococcus horikoshii (strain ATCC 700860 / DSM 12428 / JCM 9974 / NBRC 100139 / OT-3): PH1704, Deglycase PH1704 (O59413; by similarity)
- Rattus norvegicus (Rat): Park7, Parkinson disease protein 7 homolog (O88767; by similarity)
- Salmonella typhimurium (strain LT2 / SGSC1412 / ATCC 700720): yajL, Protein/nucleic acid deglycase YajL (P55880; by similarity)
- Shigella boydii serotype 18 (strain CDC 3083-94 / BS512): hchA, Protein/nucleic acid deglycase HchA (B2TWL8; by sequence model)
- Shigella flexneri: hchA, Protein/nucleic acid deglycase HchA (P59332; by sequence model)
- Shigella flexneri serotype 5b (strain 8401): hchA, Protein/nucleic acid deglycase HchA (Q0T3G3; by sequence model)
- Shigella sonnei (strain Ss046): hchA, Protein/nucleic acid deglycase HchA (Q3Z0M5; by sequence model)
- Staphylococcus aureus (strain COL): hchA, Protein/nucleic acid deglycase HchA (Q5HIC4; by sequence model)
- Staphylococcus aureus (strain JH1): hchA, Protein/nucleic acid deglycase HchA (A6TZ28; by sequence model)
- Staphylococcus aureus (strain JH9): hchA, Protein/nucleic acid deglycase HchA (A5IQA5; by sequence model)
- Staphylococcus aureus (strain MRSA252): hchA, Protein/nucleic acid deglycase HchA (Q6GJB7; by sequence model)
- Staphylococcus aureus (strain MSSA476): hchA, Protein/nucleic acid deglycase HchA (Q6GBT6; by sequence model)
- Staphylococcus aureus (strain MW2): hchA, Protein/nucleic acid deglycase HchA (Q8NXY2; by sequence model)
- Staphylococcus aureus (strain Mu3 / ATCC 700698): hchA, Protein/nucleic acid deglycase HchA (A7WYY0; by sequence model)
- Staphylococcus aureus (strain Mu50 / ATCC 700699): hchA, Protein/nucleic acid deglycase HchA (P64312; by sequence model)
- Staphylococcus aureus (strain N315): hchA, Protein/nucleic acid deglycase HchA (P64313; by sequence model)
- Staphylococcus aureus (strain NCTC 8325 / PS 47): hchA, Protein/nucleic acid deglycase HchA (Q2G0M7; by sequence model)
- Staphylococcus aureus (strain Newman): hchA, Protein/nucleic acid deglycase HchA (A6QEK3; by sequence model)
- Staphylococcus aureus (strain USA300 / TCH1516): hchA, Protein/nucleic acid deglycase HchA (A8YZP8; by sequence model)
- Staphylococcus aureus (strain USA300): hchA, Protein/nucleic acid deglycase HchA (Q2FJ89; by sequence model)
- Staphylococcus aureus (strain bovine RF122 / ET3-1): hchA, Protein/nucleic acid deglycase HchA (Q2YSB0; by sequence model)
- Thermococcus kodakarensis (strain ATCC BAA-918 / JCM 12380 / KOD1) (Pyrococcus kodakaraensis (strain KOD1)): TK1284, Deglycase TK1284 (Q5JGM7; by similarity)

Literature: PMID:25416785, PMID:26102038, PMID:21696459, PMID:26774339, PMID:7848303
